Cytochrome c oxidase, cbb3-type, CcoN subunit cytochrome c oxidase poly peptide I homolog (heme b/copper cytochrome c oxidase sub unit) (ccoN2, PA1557); also called ccoN; fixN; cytN

Organism: Pseudomonas aeruginosa PAO1
Location: Cytoplasmic Membrane
Specific function: cytochrome-c oxidase activity